HNF4A (hepatocyte nuclear factor 4 alpha) (part 1 of 2)
Homo sapiens, CollecTRI2

Regulator class: DNA-binding transcription factor
Content: signed links from curated resources and from text mining of abstracts (ExTRI2); counts in brackets are statements of an increase or a decrease

Activated targets (384):
- A2M (alpha-2-macroglobulin): ExTRI2; PMID 7524424
- ABCA1: ExTRI2, NTNU Curated (3 up, 0 down); PMID 22282358
- ABCB1: ExTRI2 (3 up, 0 down); PMID 33723262, 17572486, 22823957, 16007190
- ABCC1: ExTRI2; PMID 19575803
- ABCC2: ExTRI2, NTNU Curated, DoRothEA_A (3 up, 1 down); PMID 19010343, 27044799, 27932985
- ABCC4: ExTRI2; PMID 27044799
- ABCG2: ExTRI2; PMID 31578528
- ACACA: ExTRI2; PMID 27592052
- ACADM: ExTRI2, TFactS, GEREDB (2 up, 0 down); PMID 8314750, 8007945
- ACMSD: ExTRI2, TFactS (6 up, 0 down); PMID 30232574, 16807375
- ACOX2: ExTRI2; PMID 36552746
- ACSF2: ExTRI2; PMID 31759926
- ACSL5: ExTRI2; PMID 31759926
- ACSM3: ExTRI2; PMID 28390038
- AFP: ExTRI2, TRRUST, TFactS, SIGNOR, DoRothEA_A (6 up, 3 down); PMID 9792724, 15144905, 9053305, 26019449, 24700365, 23744720
- AGT: ExTRI2, TFactS, GEREDB (7 up, 4 down); PMID 20684663, 15067378, 14672953, 10574924, 21298017
- AGXT2: ExTRI2 (4 up, 0 down); PMID 27752141
- AKR1C4: ExTRI2, HTRI, TRRUST, TFactS, SIGNOR, GEREDB, DoRothEA_A (7 up, 0 down); PMID 11284743, 12220531, 2044952, 12544512
- ALAS1: ExTRI2; PMID 17298222
- ALB: ExTRI2, GEREDB (9 up, 3 down); PMID 8788167, 30807179, 26019449, 23744720, 20018873, 19005397, 11517767, 27501760 and 5 more
- ALCAM: ExTRI2; PMID 28465351
- ALDH2: ExTRI2, TFactS, GEREDB (3 up, 2 down); PMID 11811951, 35296751, 9765594, 28643803
- ALDH6A1: ExTRI2, DoRothEA_A; PMID 32093682, 35472711, 18163890
- ALDOB: ExTRI2, TFactS, DoRothEA_A (2 up, 0 down); PMID 15933209, 16891307, 10967120
- ALPI (alkaline phosphatase, intestinal): ExTRI2 (3 up, 0 down); PMID 15831710
- ANG (angiogenin): NTNU Curated (2 up, 2 down); PMID 14672953, 15067378, 10574924
- ANGPTL8: ExTRI2 (2 up, 0 down); PMID 35325025
- ANKS4B: ExTRI2, NTNU Curated (3 up, 0 down); PMID 22589549, 24559927, 32793175
- APCDD1: ExTRI2; PMID 12384519
- APOA1: ExTRI2, TRRUST, TFactS, DoRothEA_A (25 up, 3 down); PMID 7961760, 8626539, 8464705, 9153249, 9003181, 9357782, 8657158, 17154544 and 16 more
- APOA2: ExTRI2, TRRUST, TFactS, DoRothEA_A (5 up, 0 down); PMID 1639815, 9880489, 30500605, 14988251, 15830177, 8369280
- APOA4: ExTRI2, TFactS, DoRothEA_A (12 up, 0 down); PMID 15583007, 9366246, 7984419, 22085832, 8257717, 16338932, 15928313, 16929032 and 3 more
- APOA5: ExTRI2, TFactS, NTNU Curated (3 up, 0 down); PMID 16051671, 16891307
- APOB (apolipoprotein B): ExTRI2, TRRUST, TFactS, DoRothEA_A (18 up, 4 down); PMID 1639815, 9921275, 8344962, 15933209, 10859308, 10905494, 17574576, 32220030 and 16 more
- APOC2: ExTRI2, TFactS, NTNU Curated (6 up, 0 down); PMID 9651383, 11229886, 9461615
- APOC3: ExTRI2, TRRUST, TFactS, GEREDB, NTNU Curated, DoRothEA_A (53 up, 3 down); PMID 1639815, 20516075, 1312668, 7640286, 12454280, 11839757, 22197810, 7984419 and 36 more
- APOM: ExTRI2, NTNU Curated (4 up, 0 down); PMID 20660599, 22085832, 32544390
- AR: ExTRI2; PMID 16741972
- AREG: ExTRI2; PMID 16685431, 23285165
- ARHGDIG: NTNU Curated; PMID 22944911
- ARSB: ExTRI2; PMID 30191603
- ASCL2: ExTRI2; PMID 30792270
- ATF6: ExTRI2; PMID 31762160
- AXIN1: ExTRI2; PMID 11809809
- AXIN2: ExTRI2 (12 up, 1 down); PMID 35152538, 20735988, 11809809, 26947016, 24552773, 28179481, 22791817, 35196641 and 9 more
- BAAT: ExTRI2, TFactS, NTNU Curated (3 up, 0 down); PMID 14583614
- BAMBI: ExTRI2; PMID 14660579
- BAX: ExTRI2; PMID 27573179
- BCL2: ExTRI2; PMID 37338793, 35152538, 17404573, 29344114, 27573179
- BCYRN1 (brain cytoplasmic RNA 1): ExTRI2; PMID 29850016, 34654723
- BGLAP (bone gamma-carboxyglutamate protein): NTNU Curated; PMID 8055923
- BHLHA15: ExTRI2; PMID 27340127
- BIRC5: ExTRI2, NTNU Curated (5 up, 0 down); PMID 21158719, 12885482, 25204429
- BMP4: ExTRI2 (3 up, 0 down); PMID 15907834, 37785040, 30158634, 37999979, 27660075
- BTRC: ExTRI2 (2 up, 0 down); PMID 10882123
- C1QTNF5: ExTRI2, HTRI, TRRUST, SIGNOR, DoRothEA_A (6 up, 0 down); PMID 20621834
- C3: ExTRI2, NTNU Curated, DoRothEA_A (3 up, 0 down); PMID 23628799
- CAMK4: ExTRI2 (2 up, 0 down); PMID 19711354
- CANX (calnexin): ExTRI2; PMID 22085832
- CCL28: ExTRI2 (2 up, 0 down); PMID 32156780, 35837811
- CCL5: ExTRI2; PMID 23641195
- CCN4: ExTRI2 (2 up, 0 down); PMID 17568183, 21108734, 30548452
- CCN5 (cellular communication network factor 5): ExTRI2 (2 up, 0 down); PMID 30548452, 17990294
- CCND1: ExTRI2 (72 up, 12 down); PMID 11345525, 12481159, 19060929, 32911761, 21447180, 35152538, 35837811, 15377999 and 107 more
- CCND2: ExTRI2 (3 up, 0 down); PMID 11959819, 24534551, 22287118, 27107935
- CD274: ExTRI2 (3 up, 0 down); PMID 34167064, 33471184, 32860047, 35837811
- CDC25A: ExTRI2 (3 up, 0 down); PMID 32911761, 24166495, 22287118
- CDH1: ExTRI2, TFactS, GEREDB (15 up, 3 down); PMID 9472044, 26082441, 25808746, 36208704, 31322246, 25652130, 26019449, 24059685 and 10 more
- CDH2: ExTRI2; PMID 26947016, 32668092, 12893825
- CDK1: ExTRI2; PMID 26848864
- CDK20: ExTRI2 (2 up, 0 down); PMID 21747169
- CDX2: ExTRI2, NTNU Curated (6 up, 0 down); PMID 19761587, 22986531, 32655894, 18655789, 34969824
- CEACAM1: TRRUST, DoRothEA_A (2 up, 0 down); PMID 8055923
- CES1: ExTRI2; PMID 27075303, 33878036
- CES2 (carboxylesterase 2): ExTRI2, NTNU Curated; PMID 16527247, 35050739, 38167633
- CFB: NTNU Curated; PMID 8939972
- CIDEB: ExTRI2 (2 up, 0 down); PMID 28745269, 16248853
- CLDN15 (claudin 15): ExTRI2; PMID 19898610
- CLDN23: ExTRI2 (2 up, 0 down); PMID 27583195
- CLDN6: ExTRI2, GEREDB (4 up, 0 down); PMID 15541721, 16098509, 12749857, 27044799
- CLDN7: ExTRI2, GEREDB (5 up, 0 down); PMID 15541721, 26216285, 33356822, 16098509, 12749857
- COPS5: ExTRI2 (2 up, 0 down); PMID 17914096
- CREB3L3 (cAMP responsive element binding protein 3 like 3): ExTRI2 (2 up, 0 down); PMID 18704925, 30893641, 32553626
- CRP: ExTRI2; PMID 23803251, 26111691
- CSF3R: ExTRI2; PMID 32822472
- CTNNB1: ExTRI2, NTNU Curated (21 up, 3 down); PMID 24214913, 33300557, 28870599, 20876809, 20510325, 14706452, 20572159, 9566868 and 22 more
- CXCL2: ExTRI2; PMID 23641195
- CXCL8: ExTRI2 (3 up, 0 down); PMID 12200448, 32818703
- CYP17A1: ExTRI2; PMID 19389810
- CYP1A1 (cytochrome P450 family 1 subfamily A member 1): ExTRI2; PMID 16882880
- CYP1A2: ExTRI2 (3 up, 0 down); PMID 16882880, 33674270, 30555544
- CYP26A1: ExTRI2, DoRothEA_A (7 up, 0 down); PMID 24819304, 34117215, 37239961
- CYP27A1: ExTRI2, TRRUST, SIGNOR, GEREDB, NTNU Curated, DoRothEA_A (4 up, 1 down); PMID 12957378, 11867220, 36872411, 17156732, 15576845
- CYP2A13 (cytochrome P450 family 2 subfamily A member 13): ExTRI2 (5 up, 2 down); PMID 15115437, 9408084, 18602936, 17466327, 15539409, 15155787, 30555544
- CYP2A6: ExTRI2, NTNU Curated (6 up, 0 down); PMID 15671201, 17978169, 30988053
- CYP2B6: ExTRI2, TRRUST, GEREDB, DoRothEA_A (14 up, 1 down); PMID 18666237, 19467232, 31924695, 33895159, 20622021, 16882880, 27501760, 20976847 and 2 more
- CYP2C18: ExTRI2; PMID 25208844, 7744763
- CYP2C19 (cytochrome P450 family 2 subfamily C member 19): ExTRI2, GEREDB (5 up, 0 down); PMID 20086032, 16540586, 19702536
- CYP2C8: ExTRI2, HTRI, TRRUST, DoRothEA_A (7 up, 0 down); PMID 20086032, 15933212
- CYP2C9: ExTRI2, HTRI, TRRUST, TFactS, NTNU Curated, DoRothEA_A (27 up, 0 down); PMID 16540586, 15919766, 20086032, 18552123, 16882880, 21292004, 7794915, 7772258 and 4 more
- CYP2D6 (cytochrome P450 family 2 subfamily D member 6 (gene/pseudogene)): ExTRI2, TRRUST, TFactS, NTNU Curated, DoRothEA_A (20 up, 3 down); PMID 11752221, 8810289, 15539409, 25598084, 26574146, 18666237, 24318876, 11723233 and 4 more
- CYP2E1: ExTRI2 (6 up, 1 down); PMID 25238230, 24735595, 7710685, 30555544
- CYP3A4: ExTRI2, HTRI, TRRUST, TFactS, NTNU Curated, DoRothEA_A (29 up, 1 down); PMID 14742674, 12514743, 21088200, 9917326, 11573935, 17344340, 31633069, 16891075 and 21 more
- CYP3A5: ExTRI2, NTNU Curated; PMID 22994453, 26855150, 33348024
- CYP4F3: ExTRI2 (3 up, 0 down); PMID 19689247, 20976847, 22068426, 15581596
- CYP7A1 (cytochrome P450 family 7 subfamily A member 1): ExTRI2, HTRI, TRRUST, TFactS, IntAct, GEREDB, NTNU Curated, DoRothEA_A (45 up, 16 down); PMID 15331348, 23626788, 16488887, 16049268, 17660447, 17920062, 9799805, 16323215 and 41 more
- CYP7B1: ExTRI2; PMID 36193897, 16264197
- CYP8B1: ExTRI2, TFactS, NTNU Curated, DoRothEA_A (16 up, 4 down); PMID 11535594, 15322103, 15933209, 15550563, 16264197, 17585019, 17895379, 33098092 and 4 more
- DEFA5: ExTRI2; PMID 19269007, 24994854
- DEFA6: ExTRI2; PMID 24994854
- DENND2B: ExTRI2; PMID 17403778
- DIO1: ExTRI2, NTNU Curated (7 up, 0 down); PMID 18426912
- DKK1: ExTRI2 (4 up, 1 down); PMID 15378020, 15592430, 15592505, 17568183, 22363428, 20019092, 24166495
- DKK4: ExTRI2; PMID 18408752, 16077958
- DMP1: ExTRI2; PMID 19213727
- DMRTA2: ExTRI2; PMID 23056351
- DVL2: ExTRI2; PMID 10329628
- EBP: TFactS, DoRothEA_A (2 up, 0 down); PMID 12855700
- EDN1: ExTRI2; PMID 16291872
- ELOVL2: ExTRI2 (2 up, 0 down); PMID 31928966
- EN1: ExTRI2; PMID 29650976
- ENAH: ExTRI2; PMID 26956036
- EPCAM: ExTRI2 (2 up, 0 down); PMID 18006828
- EPHA1: ExTRI2 (3 up, 0 down); PMID 33199830, 16596241, 37700193
- EPHB3: ExTRI2; PMID 27333864
- EPHX1: ExTRI2, DoRothEA_A; PMID 23714182, 25992604
- EPO: ExTRI2, HTRI, NTNU Curated, DoRothEA_A (18 up, 0 down); PMID 7891708, 9510530, 14741200, 21406725, 12239177, 12097158, 11297512, 20635575 and 6 more
- EPS15: ExTRI2; PMID 18395097
- EPS15L1: ExTRI2, DoRothEA_A; PMID 18395097
- EREG: ExTRI2; PMID 28465351
- EXOC7: ExTRI2 (4 up, 0 down); PMID 26848864
- F10: ExTRI2, TFactS, DoRothEA_A (2 up, 0 down); PMID 11159521, 8567696, 1313796, 12594208
- F2: ExTRI2, TFactS, GEREDB, DoRothEA_A (2 up, 0 down); PMID 12911579
- F7: ExTRI2, TFactS, NTNU Curated (5 up, 0 down); PMID 7559437, 8978290, 11110717, 8618898, 21676895
- F9: ExTRI2, TFactS (3 up, 0 down); PMID 9233568, 8562402, 9128371, 21989199, 8324220, 8618898, 7559437
- FABP1: ExTRI2, NTNU Curated (6 up, 0 down); PMID 23318274, 12646418, 16223942, 20300478
- FABP2: ExTRI2, HTRI, TRRUST, TFactS, DoRothEA_A (4 up, 0 down); PMID 17343826, 31759926, 8505324
- FAM3A: ExTRI2; PMID 32312868
- FASLG: ExTRI2; PMID 12036449
- FASN: ExTRI2, NTNU Curated (5 up, 0 down); PMID 16800817
- FBP1: ExTRI2 (3 up, 0 down); PMID 29566023, 35176127
- FGB: ExTRI2; PMID 9121439
- FGF18: ExTRI2 (3 up, 0 down); PMID 19060929, 17158875, 16077960, 16940750, 20187803
- FGF20: ExTRI2 (2 up, 0 down); PMID 15592430, 17568183, 16465403, 15944804, 16940750
- FGL2: ExTRI2 (3 up, 0 down); PMID 12594208, 12887828
- FMO1: ExTRI2, TFactS; PMID 11723251, 24038112
- FMO3 (flavin containing dimethylaniline monoxygenase 3): ExTRI2 (2 up, 0 down); PMID 18305374, 19571433, 18555208
- FN1: ExTRI2 (3 up, 0 down); PMID 21527747, 11821382, 22720799, 15944336, 24124596, 31115504
- FOS: ExTRI2 (13 up, 1 down); PMID 9121774, 8007980, 15212765, 26279436, 8846788, 11151091, 9690619, 12242287 and 8 more
- FOSL1: ExTRI2; PMID 11345525, 12209953
- FOXC2: ExTRI2; PMID 30332639
- FRAT1: ExTRI2; PMID 10862053
- FRZB: ExTRI2; PMID 15311212
- FST: ExTRI2; PMID 12095419
- FZD5 (frizzled class receptor 5): ExTRI2; PMID 11408929
- FZD8: ExTRI2; PMID 11295046
- G6PC1: ExTRI2, TFactS, SIGNOR, DoRothEA_A (31 up, 1 down); PMID 20577053, 16308421, 18805788, 15933209, 12651943, 15702243, 15388792, 12416993 and 16 more
- GAL: ExTRI2; PMID 8007980
- GATA2: ExTRI2; PMID 30332639
- GCK: ExTRI2, TRRUST, TFactS, NTNU Curated (5 up, 1 down); PMID 14612449, 18805788, 11950391, 19740748, 24973045
- GDE1: ExTRI2; PMID 30753902
- GGT1: ExTRI2; PMID 24038112
- GIP: ExTRI2 (2 up, 0 down); PMID 30862908
- GK: ExTRI2, SIGNOR, GEREDB, NTNU Curated (6 up, 0 down); PMID 18805788, 14654354, 19740748, 15134337
- GLI3: ExTRI2; PMID 18057099
- GLS2: ExTRI2 (2 up, 0 down); PMID 27466601
- GLUL: ExTRI2 (2 up, 1 down); PMID 17256722, 15468681, 17275129
- GOT2: ExTRI2; PMID 31759926
- GPX2: ExTRI2; PMID 17937616
- GSTM4: ExTRI2; PMID 22085832
- GYG1: ExTRI2; PMID 28465351
- GYS2: ExTRI2; PMID 17437057
- HADH (hydroxyacyl-CoA dehydrogenase): ExTRI2; PMID 31759926
- HDAC6: ExTRI2 (2 up, 0 down); PMID 32705446
- HERPUD1: ExTRI2; PMID 12153396
- HK2: ExTRI2; PMID 32216806
- HMGCL: ExTRI2; PMID 6553126
- HMGCS1 (3-hydroxy-3-methylglutaryl-CoA synthase 1): ExTRI2, GEREDB, NTNU Curated (4 up, 0 down); PMID 19088433
- HNF1A: ExTRI2, TRRUST, TFactS, GEREDB, NTNU Curated, DoRothEA_A (45 up, 1 down); PMID 9792724, 8367288, 20850486, 11717395, 10331424, 11145965, 8674436, 11085951 and 46 more
- HNF1B: ExTRI2, TFactS; PMID 8622679
- HSD17B6: ExTRI2; PMID 32514254
- IFNG: ExTRI2; PMID 35837811
- IL10: ExTRI2 (2 up, 0 down); PMID 35849431, 22815287
- IL17A: ExTRI2; PMID 30840880
- IL1B: ExTRI2; PMID 37806381
- IL1R1: ExTRI2; PMID 26870992
- IL32: ExTRI2; PMID 22085832
- IL6: ExTRI2 (4 up, 0 down); PMID 32546183, 30840880, 37806381, 31575546
- INS: ExTRI2 (2 up, 0 down); PMID 22840769, 22952715, 6552064, 30191603, 17407387, 18162503, 17923767, 20079163
- IP6K2: ExTRI2; PMID 22085832
- JAG1: ExTRI2; PMID 16525728, 17568183, 22954590
- KIR2DL4: ExTRI2; PMID 6552064
- KIT: ExTRI2; PMID 26309489
- KRT8: ExTRI2; PMID 21186337
- L1CAM: ExTRI2 (2 up, 0 down); PMID 20501702, 33805564, 35008869, 19639167, 17699774, 18847309
- LDLR: TRRUST, SIGNOR, DoRothEA_A (4 up, 0 down); PMID 21123766
- LEF1: ExTRI2 (5 up, 0 down); PMID 20735988, 26947016, 12582159, 19149881, 30650643, 11326276, 20525792
- LGR5: ExTRI2 (3 up, 0 down); PMID 35837811, 36833408, 24534551, 30792270
- LINC00511: ExTRI2; PMID 33052062
- LINC00667: ExTRI2; PMID 35426258
- LIPC: ExTRI2, TRRUST, DoRothEA_A (3 up, 0 down); PMID 16603721, 35483451
- LPIN1: ExTRI2 (2 up, 0 down); PMID 23236470
- LRP2: ExTRI2 (2 up, 0 down); PMID 30582012
- LY6D: ExTRI2 (3 up, 0 down); PMID 21437216
- LYVE1: ExTRI2; PMID 16474850
- MAFA: ExTRI2; PMID 6552064
- MAP3K14: ExTRI2; PMID 31363036
- MAP3K5: ExTRI2; PMID 27050273
- MAP4K1: ExTRI2; PMID 22801218
- MARK4: ExTRI2; PMID 11326310
- MIR101-1: ExTRI2 (2 up, 0 down); PMID 28217257
- MIR101-2: ExTRI2; PMID 28217257
- MIR122: ExTRI2, NTNU Curated (14 up, 6 down); PMID 21241755, 27592052, 26171734, 25422324, 28217257, 24531873, 31363036, 22807119 and 10 more
- MIR150: ExTRI2; PMID 27285761
- MIR193A: ExTRI2 (2 up, 0 down); PMID 28217257
- MIR23A: ExTRI2; PMID 36242914
- MIR500A: ExTRI2; PMID 33713376
- MIXL1: ExTRI2; PMID 21646355
- MLXIPL: ExTRI2 (9 up, 0 down); PMID 27029511, 36208661
- MMP10: ExTRI2; PMID 29549123
- MMP14: ExTRI2 (6 up, 1 down); PMID 25592038, 14639622, 21423639, 19413886, 31343368, 22791817
- MMP2: ExTRI2 (3 up, 5 down); PMID 36988559, 29620261, 31343368, 24009142, 27124543, 25135221
- MMP3: ExTRI2; PMID 27573179, 28049091
- MMP7: ExTRI2, TRRUST (9 up, 3 down); PMID 15000152, 12481159, 22550094, 19850036, 19284991, 15817151, 15054469, 20028760 and 12 more
- MST1: ExTRI2, TFactS, NTNU Curated (6 up, 0 down); PMID 8621550, 9668124, 9886825
- MSX1: ExTRI2; PMID 15456730
- MT1B: ExTRI2; PMID 27477312
- MTTP: ExTRI2, TRRUST, TFactS (18 up, 3 down); PMID 22357705, 15547294, 15337761, 28128295, 31098406, 32353589, 20674862, 28717196 and 5 more
- MUC17: ExTRI2; PMID 28255028
- MUC4: ExTRI2, NTNU Curated (3 up, 0 down); PMID 23307400, 26526617, 17037983
- MUC5AC: ExTRI2 (2 up, 0 down); PMID 28255028, 28577958
- MUC5B: ExTRI2; PMID 28255028
- MUC6: ExTRI2; PMID 28577958
- MYC (MYC proto-oncogene, bHLH transcription factor): ExTRI2, TRRUST, DoRothEA_A (60 up, 7 down); PMID 23714368, 11345525, 12481159, 19060929, 22550094, 21447180, 35152538, 35837811 and 90 more
- MYCN: ExTRI2 (2 up, 0 down); PMID 15907834, 22287118
- NEDD9: ExTRI2; PMID 21317929
- NFE2L3: ExTRI2; PMID 31288376
- NHERF1: ExTRI2, GEREDB (2 up, 0 down); PMID 17178913
- NKD2: ExTRI2; PMID 17990294
- NLK: ExTRI2; PMID 24019581
- NLRP3: ExTRI2; PMID 10905494
- NOS2: ExTRI2 (15 up, 2 down); PMID 11741883, 12466152, 17317687, 16003322, 31133062, 16479620, 16351573
- NPC1L1: ExTRI2, TRRUST, TFactS, SIGNOR, NTNU Curated, DoRothEA_A (12 up, 2 down); PMID 21123766, 18080173, 20460578, 20953676, 31525874, 25716431
- NPPC: ExTRI2; PMID 12475749
- NR0B2: ExTRI2, TFactS, NTNU Curated (6 up, 2 down); PMID 12842887, 16455805, 37173326, 28873070, 11679424
- NR1H3: ExTRI2 (2 up, 0 down); PMID 26692490
- NR1H4: ExTRI2 (6 up, 2 down); PMID 23462932, 33686046, 37173326, 14729567
- NR1I2: ExTRI2, HTRI, TRRUST, DoRothEA_A (15 up, 1 down); PMID 18305375, 12601364, 12774017, 24104199, 10691738, 25616597, 22232426, 34949673 and 3 more
- NR1I3: ExTRI2, TFactS (2 up, 0 down); PMID 17464991, 16825189, 24104199
- NR2F2 (nuclear receptor subfamily 2 group F member 2): ExTRI2, NTNU Curated (5 up, 0 down); PMID 18474611, 22606236
- NR3C1: ExTRI2; PMID 35614477
- NR4A1: ExTRI2; PMID 12153396
- NRCAM (neuronal cell adhesion molecule): ExTRI2 (2 up, 0 down); PMID 19565570, 12183361
- NTSR1: ExTRI2; PMID 16299383, 26215716
- NUMB: ExTRI2 (2 up, 0 down); PMID 23649620, 16865239
- OCLN: ExTRI2, GEREDB (4 up, 0 down); PMID 15541721, 16098509, 12749857, 27044799
- OTC: ExTRI2, TFactS, GEREDB (6 up, 0 down); PMID 11994307, 8496174, 8288597, 16891307, 29253535, 35605046, 25056436
- PAIP2: ExTRI2 (2 up, 0 down); PMID 26187994
- PAX3: ExTRI2; PMID 15456730
- PAX4: ExTRI2; PMID 34902439
- PC: ExTRI2, NTNU Curated; PMID 23665043
- PCK1: ExTRI2, HTRI, TFactS, SIGNOR, GEREDB, NTNU Curated, DoRothEA_A (16 up, 3 down); PMID 19651778, 14722127, 16308421, 20577053, 11557972, 20670916, 28943765, 20421289 and 12 more
- PCK2: ExTRI2, DoRothEA_A (9 up, 0 down); PMID 7831301, 16891307, 16570165, 28943765, 19720831, 22384829, 26455953, 21108932 and 2 more
- PCNA: ExTRI2 (2 up, 0 down); PMID 24009142, 25410163
- PCSK9: ExTRI2, TRRUST, SIGNOR, DoRothEA_A (6 up, 0 down); PMID 21123766, 32585424, 22426206
- PDK4: ExTRI2, NTNU Curated (2 up, 0 down); PMID 15967803
- PDX1: ExTRI2 (2 up, 1 down); PMID 6552064, 34902439, 17317781
- PDZK1: ExTRI2 (3 up, 0 down); PMID 30124855
- PER2: ExTRI2; PMID 36465103
- PHEX: ExTRI2; PMID 19213727
- PIEZO1: ExTRI2; PMID 33758095
- PKLR: ExTRI2, TFactS, NTNU Curated, DoRothEA_A (10 up, 0 down); PMID 19406844, 23530060, 16644726, 8314745, 10787435, 7755551, 9210417, 20382893 and 3 more
- PKP2: ExTRI2, TFactS; PMID 29044515
- PLAU: ExTRI2; PMID 22550094, 22641175
- PLAUR: ExTRI2 (4 up, 0 down); PMID 11345525, 27876813, 12856716, 27323401, 19784072
- PML: ExTRI2; PMID 12384561
- POFUT1: ExTRI2; PMID 31209283
- POR: ExTRI2 (3 up, 0 down); PMID 37180584
- POU2F1: ExTRI2, GEREDB, NTNU Curated (7 up, 1 down); PMID 18845576, 16436500, 22808265, 24399729, 27932985
- PPARA: ExTRI2, HTRI, TRRUST, TFactS, GEREDB, NTNU Curated, DoRothEA_A (8 up, 0 down); PMID 11981036, 17022998, 19933841, 15912134, 29350678, 19708687
- PPARG: ExTRI2, NTNU Curated (9 up, 0 down); PMID 19933841, 22190905, 24038081, 29404444, 33686046, 18347139
- PPME1: ExTRI2; PMID 31714894
- PPP3CA: ExTRI2; PMID 25641762
- PPY: ExTRI2; PMID 10866048
- PRLR (prolactin receptor): ExTRI2 (2 up, 0 down); PMID 22085832, 8776726
- PRMT7: ExTRI2; PMID 35264579
- PRODH: ExTRI2; PMID 15581617
- PRODH2: ExTRI2, TFactS; PMID 22085832
- PRPF3: ExTRI2, DoRothEA_A; PMID 18395097
- PTGS2: ExTRI2 (3 up, 1 down); PMID 16945989, 19244345, 15592796, 24448687
- PTK7: ExTRI2; PMID 17671748
- PTPN1: ExTRI2; PMID 22807119
- PTPN6: NTNU Curated; PMID 11679424
- PTTG1: ExTRI2; PMID 16705313, 15514942
- PVT1: ExTRI2; PMID 32727463
- PYGO2: ExTRI2; PMID 29264135
- QPRT: ExTRI2 (2 up, 0 down); PMID 37783445
- RAP2B: ExTRI2; PMID 28465351
- RBP2: ExTRI2, TFactS, GEREDB (8 up, 0 down); PMID 11222753, 19147806, 8288643, 15964596
- RETNLB: ExTRI2 (2 up, 0 down); PMID 27166517
- RFNG: ExTRI2 (2 up, 0 down); PMID 31529314
- RMRP: ExTRI2; PMID 26415221
- RSPO2: ExTRI2; PMID 19213727
- RUNX1: ExTRI2; PMID 26580584
- RUNX2: ExTRI2 (2 up, 0 down); PMID 27321958, 24291646, 18653765
- S100A4: ExTRI2, GEREDB (2 up, 0 down); PMID 19671543, 17101323
- SCARB1: ExTRI2, GEREDB (7 up, 0 down); PMID 12763030, 22190905, 33462514
- SCD: ExTRI2 (2 up, 0 down); PMID 34171462
- SCGB1A1 (secretoglobin family 1A member 1): ExTRI2; PMID 8065353
- SCP2: ExTRI2; PMID 16264197
- SDS: ExTRI2; PMID 33422545, 25576393
- SELENOP: NTNU Curated (2 up, 0 down); PMID 18972406
- SERPINA1: ExTRI2, DoRothEA_A (14 up, 2 down); PMID 10905494, 17574576, 11880302, 10330009, 10468604, 18510493, 2279702, 9171105 and 8 more
- SERPINA6: ExTRI2 (2 up, 0 down); PMID 10468604, 11586788
- SERPINC1: ExTRI2, TRRUST, TFactS, DoRothEA_A (3 up, 0 down); PMID 8910619, 7758957
- SFRP1: ExTRI2; PMID 15311212
- SHBG: ExTRI2, TRRUST, TFactS, NTNU Curated, DoRothEA_A (23 up, 3 down); PMID 22210320, 19786070, 9852068, 31525346, 33064664, 10555383, 19336534, 24828613 and 12 more
- SLC10A1: ExTRI2, TFactS, GEREDB, NTNU Curated (7 up, 3 down); PMID 14701722, 20576918, 16584384, 18483185, 17640976, 15723437, 15576845, 20935164 and 1 more
- SLC17A5: ExTRI2; PMID 37173326
- SLC22A1: ExTRI2, GEREDB (17 up, 1 down); PMID 16436500, 26920453, 18845576, 33732322, 24399729, 22677017, 22808265, 27278216 and 1 more
- SLC22A12: ExTRI2; PMID 27044799
- SLC22A6: ExTRI2, HTRI, TRRUST, GEREDB, DoRothEA_A (4 up, 0 down); PMID 17344191, 19837111, 22808265, 27044799, 24038112
- SLC22A7: ExTRI2, NTNU Curated (8 up, 0 down); PMID 15692145
- SLC26A3 (solute carrier family 26 member 3): TRRUST, NTNU Curated, DoRothEA_A; PMID 17761837
- SLC27A2: ExTRI2; PMID 31759926
- SLC27A5 (solute carrier family 27 member 5): ExTRI2, TFactS (2 up, 0 down); PMID 14583614
- SLC28A1 (solute carrier family 28 member 1): ExTRI2 (3 up, 0 down); PMID 19228884, 17187757
- SLC2A2: ExTRI2, DoRothEA_A (7 up, 1 down); PMID 35646519, 24157454, 11423471, 29093331, 11717395
- SLC2A9: ExTRI2; PMID 25209865
- SLC34A1: ExTRI2; PMID 27044799
- SLC35D4: ExTRI2; PMID 27199446
- SLC47A1: ExTRI2; PMID 24038112, 27044799
- SLC4A5 (solute carrier family 4 member 5): ExTRI2 (2 up, 0 down); PMID 29642240
- SLC51A (solute carrier family 51 member A): ExTRI2; PMID 17177110
- SLC51B: ExTRI2; PMID 17177110
- SLC6A19: ExTRI2, NTNU Curated (2 up, 0 down); PMID 24121511
- SLC6A4: ExTRI2; PMID 32348179
- SLC9A3: ExTRI2 (4 up, 0 down); PMID 28882825
- SLCO1A2: ExTRI2 (5 up, 1 down); PMID 20576918, 17640976, 20935164, 27044799, 18310902
- SLCO1B1: ExTRI2; PMID 18310902
- SLCO1B3: ExTRI2 (3 up, 0 down); PMID 27740898, 32064560, 28488786, 24700365
- SLTM: ExTRI2 (2 up, 0 down); PMID 12234972, 14710233
- SNORA73A: ExTRI2; PMID 11896466, 17218945
- SOCS2 (suppressor of cytokine signaling 2): ExTRI2; PMID 22085832
